MNXR203849: reaction in the MetaNetX namespace

Reaction: hexadecanoate + N-acetylcysteine methyl ester + H(+) = S-hexadecanoyl-N-acetylcysteine methyl ester + H2O
Mass and charge balanced.
Compounds:
- hexadecanoate (MNXM108; chebi:7896), C16H31O2, charge -1, SMILES CCCCCCCCCCCCCCCC(=O)[O-]
- N-acetylcysteine methyl ester (MNXM1412870; chebi:233605), C6H11NO3S, charge 0, SMILES COC(=O)C(CS)NC(C)=O
- H(+) (MNXM1; mnx:PROTON), H, charge 1, SMILES [H+]
- S-hexadecanoyl-N-acetylcysteine methyl ester (MNXM1412869; chebi:233604), C22H41NO4S, charge 0, SMILES CCCCCCCCCCCCCCCC(=O)SCC(NC(C)=O)C(=O)OC
- H2O (WATER; mnx:WATER), H2O, charge 0, SMILES [H]O[H]

The same reaction in each source database:
- Rhea 84103: S-hexadecanoyl-N-acetylcysteine methyl ester + H2O = N-acetylcysteine methyl ester + hexadecanoate + H(+)
